# 2-amino-3-carboxymuconate-6-semialdehyde decarboxylase (gene ACMSD, UniProt Q8TDX5, HMDBP00261, locus 2q21.3); also called Picolinate carboxylase

Organism: Homo sapiens
Type: enzyme
EC: 4.1.1.45
General function: Involved in catalytic activity
Specific function: Converts alpha-amino-beta-carboxymuconate-epsilon-semialdehyde (ACMS) to alpha-aminomuconate semialdehyde (AMS). ACMS can be converted non-enzymatically to quinolate (QA), a key precursor of NAD, and a potent endogenous excitotoxin of neuronal cells which is implicated in the pathogenesis of various neurodegenerative disorders. In the presence of ACMSD, ACMS is converted to AMS, a benign catabolite. ACMSD ultimately controls the metabolic fate of tryptophan catabolism along the kynurenine pathway.
Domains: Amidohydro_2 (PF04909)

## Reactions
reaction R04323 (experimental data)

## Associated metabolites
2-Aminomuconic acid semialdehyde; 2-Aminomuconic acid; 2-Amino-3-carboxymuconic acid semialdehyde; Carbon dioxide

## Pathways
quinolate metabolism; Tryptophan metabolism (map00380); Tryptophan metabolism (map00380)

## Gene Ontology
Biological process: tryptophan catabolic process; quinolinate metabolic process
Cellular component: cytosol
Function: catalytic activity
Molecular function: aminocarboxymuconate-semialdehyde decarboxylase activity; metal ion binding
Process: metabolic process

## References
PMID 15489334, PMID 12140278, PMID 19843166